Relations of Homo sapiens USP10 in PhosphoSitePlus, through Pathway Commons

USP10 has its phosphorylation controlled by AKT1 [PMID 34983926]; ATM [PMID 20096447]; PRKAA1 [PMID 21983960, 23186163, 23749302, 26876938].